Pathway figure: Proposed mechanisms for panx1 regulating ferroptosis in renal IR injury
Paper: Pannexin 1 mediates ferroptosis that contributes to renal ischemia/reperfusion injury. Lianjiu Su, et al. J Biol Chem. 2019 Dec 13;294(50):19395-19404. PMC6916502, F7
Possible Homo sapiens genes, matched automatically to the figure's text: PANX1, FTH1, NCOA4

Caption: Schematic of proposed mechanisms for panx1 regulating ferroptosis in renal IR injury. When HK-2 cells are exposed to ischemia or hypoxia, the Panx1 channel on the membrane opens up and releases ATP. Extracellular ATP as a paracrine molecule combines with P2Y7 receptors to activate the MAPK/ERK signaling pathway, which regulates NCOA4-mediated ferroptinophagy and antioxidant gene HO-1 expression.
